Type: metabolite

Targets:
1. CaS receptor [CASR] (agonist, full agonist; pKd 3.5; human; PMID 9357776)
2. Kir2.1 [Kcnj2] (channel blocker, antagonist; pKd 9.1; mouse; PMID 7748552, 8866861)
3. Kir2.3 [KCNJ4] (channel blocker, antagonist; human; PMID 7969496)
4. TRPM4 [TRPM4] (channel blocker, antagonist, non-selective; pIC50 4.2; human; PMID 14758478)
5. TRPM4 [Trpm4] (channel blocker, antagonist; pIC50 4.5; mouse; PMID 15670874)
6. TRPM5 [TRPM5] (channel blocker, non-selective; pIC50 4.4; human)
7. TRPM7 [Trpm7] (channel blocker, inhibition, non-selective; pKi 5.6; rat; Reversible, voltage dependent inhibition in RBL2H3 rats; PMID 12149283)

Ligand: spermine